Ligand: Slitrk3
Organism: Mus musculus
Protein name: SLIT and NTRK-like protein 3

Receptors in cell-cell communication lists:
- Ptprd (Receptor-type tyrosine-protein phosphatase delta): listed by CellChatDB v2, ConnectomeDB2025, OmniPath ligrecextra; SLITRK signalling; secreted signaling; inferred from the human pair; PMID 30648269, 30822649, 22286174, 23345436
- Ptprs (Receptor-type tyrosine-protein phosphatase S): listed by ConnectomeDB2025, LIANA mouse consensus; inferred from the human pair; PMID 23345436